Curated chemical-gene interactions, Comparative Toxicogenomics Database
Organism: Homo sapiens

Interactions in context:
- CES1 protein results in increased chemical synthesis of the compound (PMID 12773168, 9311626)

Effects on cell and tissue processes:
- the compound results in increased cell population proliferation, in Plasma Cells, B-Lymphocytes, Cell Line, Tumor (PMID 7782154)

Compound: cocaethylene (MeSH C066444)
